glycolysis II (from fructose 6-phosphate) (MetaCyc pathway)

12 reactions in ModelSEED biochemistry, ordered through shared intermediates.

1. 2-Phospho-D-glycerate <=> H2O + Phosphoenolpyruvate
  2-phospho-D-glycerate hydro-lyase (phosphoenolpyruvate-forming), rxn00459; EC 4.2.1.11; dG'0 -0.8 +/- 0.3 kcal/mol (openTECR)
2. H2O + ATP + Pyruvate <=> Phosphate + AMP + Phosphoenolpyruvate + 2 H+
  ATP:pyruvate,water phosphotransferase, rxn00147; EC 2.7.9.2; dG'0 -2.5 +/- 0.0 kcal/mol (openTECR)
3. ATP + Pyruvate <=> ADP + Phosphoenolpyruvate + H+
  ATP:pyruvate 2-O-phosphotransferase, rxn00148; EC 2.7.1.40; dG'0 4.7 +/- 1.1 kcal/mol (openTECR)
4. 2-Phospho-D-glycerate <=> 3-Phosphoglycerate
  2-Phospho-D-glycerate 2,3-phosphomutase, rxn01106; EC 5.4.2.1, 5.4.2.11, 5.4.2.12; dG'0 -1.4 +/- 0.2 kcal/mol (openTECR)
5. ATP + 3-Phosphoglycerate <=> ADP + 1,3-Bisphospho-D-glycerate
  ATP:3-phospho-D-glycerate 1-phosphotransferase, rxn01100; EC 2.7.2.3; dG'0 4.9 +/- 0.3 kcal/mol (openTECR)
6. NAD + Phosphate + Glyceraldehyde3-phosphate <=> NADH + H+ + 1,3-Bisphospho-D-glycerate
  D-glyceraldehyde-3-phosphate:NAD+ oxidoreductase (phosphorylating), rxn00781; EC 1.2.1.12, 1.2.1.59; dG'0 0.5 +/- 0.6 kcal/mol (openTECR)
7. Phosphate + AMP + 2 H+ => H2O + ATP + Pyruvate
  unnamed reaction, rxn41481; EC 2.7.9.2; dG'0 -286.3 +/- 1.5 kcal/mol (dGPredictor)
8. ADP + H+ => ATP + Pyruvate
  unnamed reaction, rxn47178; dG'0 -293.0 +/- 1.5 kcal/mol (dGPredictor)
9. Glyceraldehyde3-phosphate <=> Glycerone-phosphate
  D-glyceraldehyde-3-phosphate aldose-ketose-isomerase, rxn00747; EC 5.3.1.1; dG'0 -1.9 +/- 0.1 kcal/mol (openTECR)
10. beta-D-Fructose 1,6-bisphosphate <=> Glycerone-phosphate + Glyceraldehyde3-phosphate
  beta-D-fructose-1,6-bisphosphate D-glyceraldehyde-3-phosphate-lyase (glycerone-phosphate-forming), rxn15116; EC 4.1.2.13; dG'0 5.6 +/- 0.5 kcal/mol (openTECR)
11. ATP + beta-D-Fructose 6-phosphate <=> ADP + H+ + beta-D-Fructose 1,6-bisphosphate
  ATP:D-fructose-6-phosphate 1-phosphotransferase, rxn15493; EC 2.7.1.11; dG'0 -4.7 +/- 0.7 kcal/mol (openTECR)
12. H2O + beta-D-Fructose 1,6-bisphosphate <=> Phosphate + beta-D-Fructose 6-phosphate
  beta-D-Fructose 1,6-bisphosphate 1-phosphohydrolase, rxn15494; EC 3.1.3.11; dG'0 -2.7 +/- 1.1 kcal/mol (openTECR)

Classes: Sucrose Degradation; Fermentation to Lactate; Pyruvate Fermentation to Ehanol; Fermentation to Acetate; Fermentation of Pyruvate; Fermentation to Short-Chain Fatty Acids; Fermentation to Alcohols; Sugar Alcohol Degradation; ; Sugar Degradation; Sugar Derivative Degradation; Carboxylate Degradation; Carbohydrate Degradation; Generation of Precursor Metabolite and Energy; Secondary Metabolite Degradation; Degradation/Utilization/Assimilation

Contained in: glycolysis I (from glucose 6-phosphate); superpathway of glycolysis and the Entner-Doudoroff pathway; superpathway of hexitol degradation (bacteria); hexitol fermentation to lactate, formate, ethanol and acetate; Glycolysis; superpathway of N-acetylneuraminate degradation; superpathway of anaerobic sucrose degradation; superpathway of glycolysis, pyruvate dehydrogenase, TCA, and glyoxylate bypass